HS-1199
Homo sapiens, Comparative Toxicogenomics Database, MeSH C503536

HS-1199 results in decreased expression of protein:
- CCNA2, CCND1, CCNE1, CDK2, CDK4, CDK6, RB1 (PMID 15202011)

HS-1199 results in increased localization of protein:
- AIFM1 (PMID 16077913)
- NR4A1 (PMID 15033715)

HS-1199 results in increased cleavage of protein:
- DFFA (PMID 20396553)
- PARP1 (PMID 16077913)

HS-1199 results in increased activity of protein:
- CASP3 (PMID 16077913)

HS-1199 results in increased expression of protein:
- CDKN1A (PMID 15202011)

HS-1199 affects the localization of protein:
- DIABLO (PMID 20396553)

Interactions in context:
- HS-1199 promotes the reaction [RB1 protein binds to E2F1 protein] (PMID 15202011)

Effects on cell and tissue processes:
- HS-1199 results in increased apoptotic DNA fragmentation, in Stomach, Cell Line, Tumor (PMID 15033715, 20396553)
- HS-1199 results in increased apoptotic process, in Stomach, Cell Line, Tumor (PMID 15033715, 20396553)
- HS-1199 results in increased apoptotic process, in Neuroglia, Cell Line, Tumor (PMID 16077913)
- HS-1199 results in decreased regulation of mitochondrial membrane potential, in Neuroglia, Cell Line, Tumor (PMID 16077913)
